Organism: Homo sapiens
Source: scConnect, family

Members (5):
1. DIO1, DIO2, DIO3, IYD, TPO

Category: Thyroid hormone turnover